Causal activity model. Organism: Mus musculus.

1. protein farnesyltransferase activity, enabled by protein farnesyltransferase complex (made of Fnta, Fntb) [mutant phenotype: PMID 33098528]
   2-trans,6-trans-farnesyl diphosphate(3-) + L-cysteine residue => S-[(2E,6E)-farnesyl]-L-cysteine residue (part of protein)
   part of: CAAX-box protein maturation [PMID 33098528]
   provides input for step 2 (Rce1 endopeptidase activity)
2. endopeptidase activity, enabled by Rce1 [mutant phenotype: PMID 10085069]
   protein => protein
   part of: CAAX-box protein maturation [PMID 10085069]
   provides input for step 3 (Icmt protein C-terminal S-isoprenylcysteine carboxyl O-methyltransferase activity)
3. protein C-terminal S-isoprenylcysteine carboxyl O-methyltransferase activity, enabled by Icmt [mutant phenotype: PMID 10747846]
   S-adenosyl-L-methionine zwitterion + S-[(2E,6E)-farnesyl]-L-cysteine residue (part of protein) => S-adenosyl-L-homocysteine zwitterion + S-[(2E,6E)-farnesyl]-L-cysteine methyl ester
   occurs in: endoplasmic reticulum membrane [PMID 19158273]
   part of: CAAX-box protein maturation [PMID 10747846]

Gene products: Fnta, Fntb, Icmt, Rce1

Model: CAAX-box protein maturation 2 (Mouse)